One subsystem of Bordbar2010_Macrophage_Metabolism (BioModels MODEL1011090001), a genome-scale metabolic model of Homo sapiens: 1157 reactions (part 6 of 7).

reaction | equation | compartment | EC | gene rule | PMID
13-cis-4-oxo-retinoic acid transport, Nuclear | 13-cis-oretn [cytoplasm] <-> 13-cis-oretn [nucleus] | several | - | - | -
Ornithine mitochondrial transport via proton antiport | H+ [cytoplasm] + Ornithine [mitochondrion] <-> Ornithine [cytoplasm] + H+ [mitochondrion] | several | - | - | -
Ornithine mitochondrial transport exchange with citruline | citr-L [cytoplasm] + H+ [cytoplasm] + Ornithine [mitochondrion] <-> Ornithine [cytoplasm] + citr-L [mitochondrion] + H+ [mitochondrion] | several | - | - | -
Citrulline transport via diffusion, mitochondria | citr-L [mitochondrion] <-> citr-L [cytoplasm] | several | - | - | -
ORNtiDF | Ornithine [extracellular] -> Ornithine [cytoplasm] | several | - | - | -
Oxalate transport out of peroxisome | Oxalate [peroxisome] -> Oxalate [cytoplasm] | several | - | - | -
1-Alkyl 2-Acteylglycerol 3-Phosphocholine Transport, Vescicular | 1-alkyl 2-acteylglycerol 3-phosphocholine (homo sapiens) [extracellular] <-> 1-alkyl 2-acteylglycerol 3-phosphocholine (homo sapiens) [cytoplasm] | several | - | - | -
Phosphatidylinositol 4,5-bisphosphate nuclear transport (diffusion) | Phosphatidylinositol 4,5-bisphosphate (Homo sapiens) [cytoplasm] <-> Phosphatidylinositol 4,5-bisphosphate (Homo sapiens) [nucleus] | several | - | - | -
Phosphatidylinositol 4-phosphate nuclear transport (diffusion) | 1-Phosphatidyl-1D-myo-inositol 4-phosphate (Homo sapiens) [cytoplasm] <-> 1-Phosphatidyl-1D-myo-inositol 4-phosphate (Homo sapiens) [nucleus] | several | - | - | -
Phosphatidylinositol nuclear transport (diffusion) | Phosphatidylinositol (homo sapiens) [cytoplasm] <-> Phosphatidylinositol (homo sapiens) [nucleus] | several | - | - | -
3'-Phosphoadenylyl sufate Golgi transport | 3'-Phosphoadenylyl sulfate [cytoplasm] <-> 3'-Phosphoadenylyl sulfate [Golgi] | several | - | - | -
Adenosine 3',5'-bisphosphate Golgi transport | Adenosine 3',5'-bisphosphate [Golgi] -> Adenosine 3',5'-bisphosphate [cytoplasm] | several | - | - | -
Phosphatidate scramblase | Phosphatidic acid (homo sapiens) [cytoplasm] <-> Phosphatidic acid (homo sapiens) [endoplasmic_reticulum] | several | - | - | -
Phosphatidate scramblase | Phosphatidic acid (homo sapiens) [cytoplasm] <-> Phosphatidic acid (homo sapiens) [Golgi] | several | - | - | -
Phosphatidate transport, nuclear | Phosphatidic acid (homo sapiens) [cytoplasm] <-> Phosphatidic acid (homo sapiens) [nucleus] | several | - | - | -
Phosphatidylcholine flippase | ATP C10H12N5O13P3 [cytoplasm] + H2O [cytoplasm] + Phosphatidylcholine (homo sapiens) [mitochondrion] -> ADP C10H12N5O10P2 [cytoplasm] + H+ [cytoplasm] + Phosphatidylcholine (homo sapiens) [cytoplasm] + Phosphate [cytoplasm] | several | - | - | -
Phosphatidylcholine scramblase | Phosphatidylcholine (homo sapiens) [cytoplasm] <-> Phosphatidylcholine (homo sapiens) [endoplasmic_reticulum] | several | - | - | -
Phosphatidylcholine scramblase | Phosphatidylcholine (homo sapiens) [cytoplasm] <-> Phosphatidylcholine (homo sapiens) [Golgi] | several | - | - | -
Phosphatidylcholine transporter | ATP C10H12N5O13P3 [cytoplasm] + H2O [cytoplasm] + Phosphatidylcholine (homo sapiens) [cytoplasm] <-> ADP C10H12N5O10P2 [cytoplasm] + H+ [cytoplasm] + Phosphate [cytoplasm] + Phosphatidylcholine (homo sapiens) [extracellular] | several | - | - | -
Phosphocreatine transport to/from mitochondria via diffusion | Phosphocreatine [mitochondrion] -> Phosphocreatine [cytoplasm] | several | - | - | -
Phosphatidylethanolamine flippase | ATP C10H12N5O13P3 [cytoplasm] + H2O [cytoplasm] + Phosphatidylethanolamine (homo sapiens) [extracellular] -> ADP C10H12N5O10P2 [cytoplasm] + H+ [cytoplasm] + Phosphatidylethanolamine (homo sapiens) [cytoplasm] + Phosphate [cytoplasm] | several | - | - | -
Phosphatidylethanolamine flippase | ATP C10H12N5O13P3 [cytoplasm] + H2O [cytoplasm] + Phosphatidylethanolamine (homo sapiens) [cytoplasm] -> ADP C10H12N5O10P2 [cytoplasm] + H+ [cytoplasm] + Phosphate [cytoplasm] + Phosphatidylethanolamine (homo sapiens) [mitochondrion] | several | - | - | -
Phosphatidylethanolamine scramblase | Phosphatidylethanolamine (homo sapiens) [cytoplasm] <-> Phosphatidylethanolamine (homo sapiens) [mitochondrion] | several | - | - | -
Phosphatidylethanolamine scramblase | Phosphatidylethanolamine (homo sapiens) [cytoplasm] <-> Phosphatidylethanolamine (homo sapiens) [endoplasmic_reticulum] | several | - | - | -
Phosphatidylethanolamine scramblase | Phosphatidylethanolamine (homo sapiens) [cytoplasm] <-> Phosphatidylethanolamine (homo sapiens) [Golgi] | several | - | - | -
Phosphatidylethanolamine Transport | Phosphatidylethanolamine (homo sapiens) [extracellular] <-> Phosphatidylethanolamine (homo sapiens) [cytoplasm] | several | - | - | -
Peptide (lysine) nuclear transport via diffusion | Peptidyl-L-lysine [extracellular] <-> Peptidyl-L-lysine [nucleus] | several | - | - | -
Phosphatidylglycerol Transport | Phosphatidylglycerol (homo sapiens) [extracellular] <-> Phosphatidylglycerol (homo sapiens) [cytoplasm] | several | - | - | -
Heme transport | Protoheme C34H30FeN4O4 [extracellular] -> Protoheme C34H30FeN4O4 [cytoplasm] | several | - | - | -
Protoheme transport (mitochondria) | Protoheme C34H30FeN4O4 [mitochondrion] <-> Protoheme C34H30FeN4O4 [cytoplasm] | several | - | - | -
L-phenylalanine transport in via sodium symport | Sodium [extracellular] + phe-L [extracellular] -> Sodium [cytoplasm] + phe-L [cytoplasm] | several | - | - | -
L-phenylalanine transport via diffusion (extracellular to cytosol) | phe-L [extracellular] <-> phe-L [cytoplasm] | several | - | - | -
Phylloquinone transport | ATP C10H12N5O13P3 [cytoplasm] + H2O [cytoplasm] + phyQ [extracellular] -> ADP C10H12N5O10P2 [cytoplasm] + H+ [cytoplasm] + phyQ [cytoplasm] + Phosphate [cytoplasm] | several | - | - | -
Fatty acid transport via diffusion | Phytanic acid [extracellular] <-> Phytanic acid [cytoplasm] | several | - | - | -
Phosphate transporter  mitochondrial | H+ [cytoplasm] + Phosphate [cytoplasm] <-> H+ [mitochondrion] + Phosphate [mitochondrion] | several | - | - | - Closed in the default model.
Phosphate mitochondrial transport via proton symport | 2 H+ [cytoplasm] + Phosphate [cytoplasm] <-> 2 H+ [mitochondrion] + Phosphate [mitochondrion] | several | - | - | -
Phosphate transport in/out via three Na+ symporter | 3 Sodium [extracellular] + Phosphate [extracellular] <-> 3 Sodium [cytoplasm] + Phosphate [cytoplasm] | several | - | - | -
PIt7ir | 3 Sodium [extracellular] + Phosphate [extracellular] -> 3 Sodium [cytoplasm] + Phosphate [cytoplasm] | several | - | - | -
Phosphate transport in/out via Na+ symporter | 1.5 Sodium [extracellular] + Phosphate [extracellular] <-> 1.5 Sodium [cytoplasm] + Phosphate [cytoplasm] | several | - | - | -
Phosphate transport, endoplasmic reticulum | Phosphate [endoplasmic_reticulum] <-> Phosphate [cytoplasm] | several | - | - | -
Phosphate transport, Golgi apparatus | Phosphate [Golgi] -> Phosphate [cytoplasm] | several | - | - | -
Phosphate transport, nuclear | Phosphate [nucleus] <-> Phosphate [cytoplasm] | several | - | - | -
Phosphate transporter, peroxisome | Phosphate [cytoplasm] <-> Phosphate [peroxisome] | several | - | - | -
Fatty acid intracellular transport | Palmitoyl-CoA (n-C16:0CoA) [cytoplasm] <-> Palmitoyl-CoA (n-C16:0CoA) [peroxisome] | several | - | - | -
Pantothenate sodium symporter  II | ATP C10H12N5O13P3 [cytoplasm] + H2O [cytoplasm] + 2 Sodium [extracellular] + (R)-Pantothenate [extracellular] -> ADP C10H12N5O10P2 [cytoplasm] + H+ [cytoplasm] + 2 Sodium [cytoplasm] + Phosphate [cytoplasm] + (R)-Pantothenate [cytoplasm] | several | - | - | -
PPAt | Propionate (n-C3:0) [extracellular] -> Propionate (n-C3:0) [cytoplasm] | several | - | - | -
Propanoate transport, mitochondria | Propionate (n-C3:0) [cytoplasm] -> Propionate (n-C3:0) [mitochondrion] | several | - | - | -
Diphosphate transporter, endoplasmic reticulum | Diphosphate [cytoplasm] <-> Diphosphate [endoplasmic_reticulum] | several | - | - | -
Diphosphate transporter, peroxisome | Diphosphate [cytoplasm] <-> Diphosphate [peroxisome] | several | - | - | -
5-diphosphatidylinositol pentakisphosphate nuclear transport (diffusion) | 5 Diphosphoinositol pentakisphosphate C6H6O27P7 [cytoplasm] <-> 5 Diphosphoinositol pentakisphosphate C6H6O27P7 [nucleus] | several | - | - | -
Diphosphatidylinositol tetrakisphosphate nuclear transport (diffusion) | Diphosphoinositol tetrakisphosphate C6H7O24P6 [cytoplasm] <-> Diphosphoinositol tetrakisphosphate C6H7O24P6 [nucleus] | several | - | - | -
Inorganic triphosphate transport through nuclear pore | Inorganic triphosphate [cytoplasm] <-> Inorganic triphosphate [nucleus] | several | - | - | -
Pregnenolone intracellular transport | Prgnlone c [cytoplasm] <-> Prgnlone c [mitochondrion] | several | - | - | -
Pregnenolone intracellular transport | Prgnlone c [cytoplasm] <-> Prgnlone c [endoplasmic_reticulum] | several | - | - | -
Progesterone transport | Prgstrn c [extracellular] <-> Prgstrn c [cytoplasm] | several | - | - | -
Pristcoa peroxisomal transport | Pristanoyl-CoA; 2,6,10,14-tetramethylpentadecanoyl-CoA [peroxisome] <-> Pristanoyl-CoA; 2,6,10,14-tetramethylpentadecanoyl-CoA [cytoplasm] | several | - | - | -
Prist peroxisomal transport | Pristanic acid [peroxisome] <-> Pristanic acid [cytoplasm] | several | - | - | -
D-proline reversible transport via proton symport | H+ [extracellular] + pro-D [extracellular] <-> H+ [cytoplasm] + pro-D [cytoplasm] | several | - | - | -
D-proline reversible transport via proton symport (lysosome) | H+ [lysosome] + pro-D [lysosome] <-> H+ [cytoplasm] + pro-D [cytoplasm] | several | - | - | -
Prostaglandin uniport | Prostaglandin F2alpha [extracellular] <-> Prostaglandin F2alpha [cytoplasm] | several | - | - | -
L proline reversible transport via proton symport | H+ [extracellular] + pro-L [extracellular] <-> H+ [cytoplasm] + pro-L [cytoplasm] | several | - | - | -
L-proline reversible transport via proton symport (lysosome) | H+ [lysosome] + pro-L [lysosome] <-> H+ [cytoplasm] + pro-L [cytoplasm] | several | - | - | -
PROt4(2)r | 2 Sodium [extracellular] + pro-L [extracellular] <-> 2 Sodium [cytoplasm] + pro-L [cytoplasm] | several | - | - | -
L proline transport  mitochondrial | pro-L [cytoplasm] <-> pro-L [mitochondrion] | several | - | - | -
Na+/Proline-L symporter | Sodium [extracellular] + pro-L [extracellular] -> Sodium [cytoplasm] + pro-L [cytoplasm] | several | - | - | -
Phosphatidylserine flippase | ATP C10H12N5O13P3 [cytoplasm] + H2O [cytoplasm] + Phosphatidylserine (homo sapiens) [extracellular] -> ADP C10H12N5O10P2 [cytoplasm] + H+ [cytoplasm] + Phosphate [cytoplasm] + Phosphatidylserine (homo sapiens) [cytoplasm] | several | - | - | -
Phosphatidylserine flippase | ATP C10H12N5O13P3 [cytoplasm] + H2O [cytoplasm] + Phosphatidylserine (homo sapiens) [cytoplasm] -> ADP C10H12N5O10P2 [cytoplasm] + H+ [cytoplasm] + Phosphate [cytoplasm] + Phosphatidylserine (homo sapiens) [mitochondrion] | several | - | - | -
Phosphatidylserine scramblase | Phosphatidylserine (homo sapiens) [cytoplasm] <-> Phosphatidylserine (homo sapiens) [endoplasmic_reticulum] | several | - | - | -
Phosphatidylserine scramblase | Phosphatidylserine (homo sapiens) [cytoplasm] <-> Phosphatidylserine (homo sapiens) [Golgi] | several | - | - | -
Transport of Phosphatidylserine | Phosphatidylserine (homo sapiens) [extracellular] <-> Phosphatidylserine (homo sapiens) [cytoplasm] | several | - | - | -
Pentadecanoate transport into the mitochondria | Pendtadenoyl carnitine [cytoplasm] -> Pendtadenoyl carnitine [mitochondrion] | several | - | - | -
Fatty acid transport via diffusion | Pentadecanoate C150 C15H29O2 [extracellular] <-> Pentadecanoate C150 C15H29O2 [cytoplasm] | several | - | - | -
Pyridoxamine 5'-phosphate transport via diffusion, mitochondrial | Pyridoxamine 5'-phosphate [cytoplasm] <-> Pyridoxamine 5'-phosphate [mitochondrion] | several | - | - | -
Pyridoxamine transport via diffusion | Pyridoxamine [extracellular] <-> Pyridoxamine [cytoplasm] | several | - | - | -
Pyridoxal 5'-phosphate transport via diffusion, mitochondrial | Pyridoxal 5'-phosphate [cytoplasm] <-> Pyridoxal 5'-phosphate [mitochondrion] | several | - | - | -
Pyridoxine transport via diffusion | Pyridoxine [extracellular] <-> Pyridoxine [cytoplasm] | several | - | - | -
Pyridoxal transport via diffusion | Pyridoxal [extracellular] <-> Pyridoxal [cytoplasm] | several | - | - | -
Retinoate transport, nuclear | Retinoate [cytoplasm] <-> Retinoate [nucleus] | several | - | - | -
13-cis-retinoic acid transport, nuclear | 13-cis-retn [cytoplasm] <-> 13-cis-retn [nucleus] | several | - | - | -
Fatty acid retinol efflux | Fatty acid retinol [cytoplasm] -> Fatty acid retinol [extracellular] | several | - | - | -
Fatty acid retinol efflux (9-cis) | 9-cis-retfa [cytoplasm] -> 9-cis-retfa [extracellular] | several | - | - | -
Fatty acid retinol efflux (11-cis) | 11-cis-retfa [cytoplasm] -> 11-cis-retfa [extracellular] | several | - | - | -
Retinoyl glucuronide efflux (13-cis) from ER | 13-cis-retnglc [endoplasmic_reticulum] -> 13-cis-retnglc [cytoplasm] | several | - | - | -
Retinoyl glucuronide efflux (13-cis) | 13-cis-retnglc [cytoplasm] -> 13-cis-retnglc [extracellular] | several | - | - | -
Retinoyl glucuronide efflux from ER | Retinoyl glucuronide [endoplasmic_reticulum] -> Retinoyl glucuronide [cytoplasm] | several | - | - | -
Retinoyl glucuronide efflux | Retinoyl glucuronide [cytoplasm] -> Retinoyl glucuronide [extracellular] | several | - | - | -
Retinoic acid transport | Retinoate [cytoplasm] <-> Retinoate [extracellular] | several | - | - | -
Retinoic acid transport in ER | Retinoate [cytoplasm] -> Retinoate [endoplasmic_reticulum] | several | - | - | -
Retinoic acid transport in ER (13-cis) | 13-cis-retn [cytoplasm] -> 13-cis-retn [endoplasmic_reticulum] | several | - | - | -
Retinol transport via faciliated diffusion | All-trans-Retinol [extracellular] -> All-trans-Retinol [cytoplasm] | several | - | - | -
Riboflavin transport (ATP dependent) | ATP C10H12N5O13P3 [cytoplasm] + H2O [cytoplasm] + Riboflavin C17H20N4O6 [extracellular] -> ADP C10H12N5O10P2 [cytoplasm] + H+ [cytoplasm] + Phosphate [cytoplasm] + Riboflavin C17H20N4O6 [cytoplasm] | several | - | - | -
D-ribose transport via diffusion | rib-D [extracellular] <-> rib-D [cytoplasm] | several | - | - | -
Ribose transport in via proton symporter | H+ [extracellular] + rib-D [extracellular] -> H+ [cytoplasm] + rib-D [cytoplasm] | several | - | - | -
R group transport into the mitochondria | Rtotal2crn c [cytoplasm] -> Rtotal2crn c [mitochondrion] | several | - | - | -
RTOTAL2 transport | R total 2 position [extracellular] <-> R total 2 position [cytoplasm] | several | - | - | -
R group transport into the mitochondria | Rtotal3crn c [cytoplasm] -> Rtotal3crn c [mitochondrion] | several | - | - | -
RTOTAL3 transport | R total 3 position [extracellular] <-> R total 3 position [cytoplasm] | several | - | - | -
R group transport into the mitochondria | Rtotalcrn c [cytoplasm] -> Rtotalcrn c [mitochondrion] | several | - | - | -
RTOTAL transport | Rtotal c [extracellular] <-> Rtotal c [cytoplasm] | several | - | - | -
Fatty acid intracellular transport | Rtotal c [cytoplasm] <-> Rtotal c [lysosome] | several | - | - | -
Fatty acid intracellular transport | Rtotal c [cytoplasm] <-> Rtotal c [peroxisome] | several | - | - | -
S2l2fn2m2masn transport, Golgi to extracellular | PA6 [Golgi] -> PA6 [extracellular] | several | - | - | -
S2l2fn2m2masn transport, extracellular to lysosome | PA6 [extracellular] -> PA6 [lysosome] | several | - | - | -
S2l2n2m2masn transport, extracellular to lysosome | De-Fuc form of PA6 [extracellular] -> De-Fuc form of PA6 [lysosome] | several | - | - | -
Sarcosine transport (extracellular to cytosol) | Sarcosine C3H7NO2 [extracellular] -> Sarcosine C3H7NO2 [cytoplasm] | several | - | - | -
Sarcosine transport (mitochondrial) | Sarcosine C3H7NO2 [cytoplasm] -> Sarcosine C3H7NO2 [mitochondrion] | several | - | - | -
Sarcosine transport (peroxisomal) | Sarcosine C3H7NO2 [cytoplasm] -> Sarcosine C3H7NO2 [peroxisome] | several | - | - | -
Sterol carrier protein 2 | Phytanoyl-CoA(4-) [cytoplasm] <-> Phytanoyl-CoA(4-) [peroxisome] | several | - | - | -
Sterol carrier protein 2 | 4,8 dimethylnonanoyl-CoA [cytoplasm] <-> 4,8 dimethylnonanoyl-CoA [peroxisome] | several | - | - | -
Se-adenosyl-seleno-L-homocysteine nuclear transport | Se-Adenosylselenohomocysteine [cytoplasm] <-> Se-Adenosylselenohomocysteine [nucleus] | several | - | - | -
Se-adenosyl-seleno-L-methionine nuclear transport | Se-Adenosylselenomethionine [cytoplasm] <-> Se-Adenosylselenomethionine [nucleus] | several | - | - | -
Selenate transport via sodium symport | 3 Sodium [extracellular] + Selenate [extracellular] <-> 3 Sodium [cytoplasm] + Selenate [cytoplasm] | several | - | - | -
Sgalside hs intracellular transport | Sulfatide galactocerebroside (homo sapiens) [cytoplasm] <-> Sulfatide galactocerebroside (homo sapiens) [lysosome] | several | - | - | -
L-sulfolactate transport (cytosol to extracellular) | sl-L [cytoplasm] -> sl-L [extracellular] | several | - | - | -
Sphingosylphosphorylcholine transport (diffusion) | Sphingosylphosphorylcholine (homo sapiens) [cytoplasm] <-> Sphingosylphosphorylcholine (homo sapiens) [extracellular] | several | - | - | -
Sph1p transport | Sphinganine 1 phosphate C18H39NO5P [cytoplasm] <-> Sphinganine 1 phosphate C18H39NO5P [extracellular] | several | - | - | -
SPH1Ptr | Sphinganine 1 phosphate C18H39NO5P [cytoplasm] <-> Sphinganine 1 phosphate C18H39NO5P [endoplasmic_reticulum] | several | - | - | -
Sphinganine intracellular transport | Sphinganine C18H40NO2 [endoplasmic_reticulum] <-> Sphinganine C18H40NO2 [cytoplasm] | several | - | - | -
Sphingosine intracellular transport | Sphingosine cytosol [cytoplasm] <-> Sphingosine cytosol [lysosome] | several | - | - | -
Sphingosine intracellular transport | Sphingosine cytosol [cytoplasm] <-> Sphingosine cytosol [endoplasmic_reticulum] | several | - | - | -
Sphingomyelin intracellular transport | Sphingomyelin (homo sapiens) [cytoplasm] <-> Sphingomyelin (homo sapiens) [Golgi] | several | - | - | -
Sphingomyelin intracellular transport | Sphingomyelin (homo sapiens) [cytoplasm] <-> Sphingomyelin (homo sapiens) [lysosome] | several | - | - | -
Sphingosine-1-phosphate transport | Sphingosine 1-phosphate [cytoplasm] <-> Sphingosine 1-phosphate [extracellular] | several | - | - | -
Sphingosine-1-phosphate transport | Sphingosine 1-phosphate [cytoplasm] <-> Sphingosine 1-phosphate [endoplasmic_reticulum] | several | - | - | -
Fatty acid intracellular transport | Stearoyl-CoA (n-C18:0CoA) [cytoplasm] <-> Stearoyl-CoA (n-C18:0CoA) [peroxisome] | several | - | - | -
Transport into the mitochondria (carnitine) | Stearidonyl carnitine [cytoplasm] -> Stearidonyl carnitine [mitochondrion] | several | - | - | -
Fatty acid transport via diffusion | Stearidonic acid C18:4, n-3 [extracellular] <-> Stearidonic acid C18:4, n-3 [cytoplasm] | several | - | - | -
Succinate transport via sodium symport | 2 Sodium [extracellular] + Succinate [extracellular] <-> 2 Sodium [cytoplasm] + Succinate [cytoplasm] | several | - | - | -
SUCCt2m | Succinate [cytoplasm] + Phosphate [mitochondrion] <-> Phosphate [cytoplasm] + Succinate [mitochondrion] | several | - | - | -
Succinate transport via sodium symport | 3 Sodium [extracellular] + Succinate [extracellular] <-> 3 Sodium [cytoplasm] + Succinate [cytoplasm] | several | - | - | -
Succinate transporter, peroxisome | Succinate [cytoplasm] <-> Succinate [peroxisome] | several | - | - | -
Ser/Thrtg | Ser/Thr [Golgi] <-> Ser/Thr [lysosome] | several | - | - | -
TAGAT-Dt | tagat-D [extracellular] -> tagat-D [cytoplasm] | several | - | - | -
Triacylglycerol Transport | Triacylglycerol (homo sapiens) [extracellular] <-> Triacylglycerol (homo sapiens) [cytoplasm] | several | - | - | -
TAURt4(2)r | 2 Sodium [extracellular] + Taurine C2H7NO3S [extracellular] <-> 2 Sodium [cytoplasm] + Taurine C2H7NO3S [cytoplasm] | several | - | - | -
Taurine transport (sodium symport) (cytosol to peroxisome) | Sodium [cytoplasm] + Taurine C2H7NO3S [cytoplasm] <-> Sodium [peroxisome] + Taurine C2H7NO3S [peroxisome] | several | - | - | -
Thiocyanate transport via diffusion (mitochondrial) | Thiocyanate [mitochondrion] -> Thiocyanate [cytoplasm] | several | - | - | -
Thiocyanate transport via diffusion (cytosol to extracellular) | Thiocyanate [cytoplasm] -> Thiocyanate [extracellular] | several | - | - | -
Bile acid intracellular transport | Taurochenodeoxycholate [extracellular] <-> Taurochenodeoxycholate [cytoplasm] | several | - | - | -
Fatty acid intracellular transport | Tetracosahexaenoyl coenzyme A [cytoplasm] <-> Tetracosahexaenoyl coenzyme A [peroxisome] | several | - | - | -
Fatty acid transport via diffusion | Tetracosahexaenoic acid, n-3 [extracellular] <-> Tetracosahexaenoic acid, n-3 [cytoplasm] | several | - | - | -
Fatty acid intracellular transport | Tetracosapentaenoyl coenzyme A, n-3 [cytoplasm] <-> Tetracosapentaenoyl coenzyme A, n-3 [peroxisome] | several | - | - | -
Transport into the mitochondria (carnitine) | Tetracosapentaenoyl carnitine [cytoplasm] -> Tetracosapentaenoyl carnitine [mitochondrion] | several | - | - | -
Fatty acid transport via diffusion | Tetracosapentaenoic acid, n-3 [extracellular] <-> Tetracosapentaenoic acid, n-3 [cytoplasm] | several | - | - | -
Fatty acid intracellular transport | Tetracosapentaenoyl coenzyme A, n-6 [cytoplasm] <-> Tetracosapentaenoyl coenzyme A, n-6 [peroxisome] | several | - | - | -
Transport into the mitochondria (carnitine) | Tetracosapentaenoyl carnitine [cytoplasm] -> Tetracosapentaenoyl carnitine [mitochondrion] | several | - | - | -
Fatty acid transport via diffusion | Tetracosapentaenoic acid, n-6 [extracellular] <-> Tetracosapentaenoic acid, n-6 [cytoplasm] | several | - | - | -
Fatty acid intracellular transport | Tetracosatetraenoyl coenzyme A [cytoplasm] <-> Tetracosatetraenoyl coenzyme A [peroxisome] | several | - | - | -
Transport into the mitochondria (carnitine) | Tetracosatetraenoyl carnitine [cytoplasm] -> Tetracosatetraenoyl carnitine [mitochondrion] | several | - | - | -
Fatty acid transport via diffusion | Tetracosatetraenoic acid n-6 [extracellular] <-> Tetracosatetraenoic acid n-6 [cytoplasm] | several | - | - | -
Lipid, flip-flop intracellular transport | 3alpha,7alpha,12alpha-Trihydroxy-5beta-cholestanoate [mitochondrion] <-> 3alpha,7alpha,12alpha-Trihydroxy-5beta-cholestanoate [peroxisome] | several | - | - | -
NAD(P) transhydrogenase | H+ [cytoplasm] + NADH [mitochondrion] + NADP+ [mitochondrion] <-> H+ [mitochondrion] + NAD+ [mitochondrion] + NADPH [mitochondrion] | several | 1.6.1.2, 1.6.1.5 | - | - Closed in the default model.
Thymidine transport in via sodium symport | Sodium [extracellular] + Thymidine C10H14N2O5 [extracellular] -> Sodium [cytoplasm] + Thymidine C10H14N2O5 [cytoplasm] | several | - | - | -
Thymidine facilated transport from lysosome | Thymidine C10H14N2O5 [lysosome] <-> Thymidine C10H14N2O5 [cytoplasm] | several | - | - | -
Thymd transport | Thymidine C10H14N2O5 [cytoplasm] <-> Thymidine C10H14N2O5 [mitochondrion] | several | - | - | -
Thymidine transport (1:2 Na/Thymd cotransport) | 2 Sodium [extracellular] + Thymidine C10H14N2O5 [extracellular] -> 2 Sodium [cytoplasm] + Thymidine C10H14N2O5 [cytoplasm] | several | - | - | -
Thiamine diphosphate transport in via anion antiport, mitochondria | Thiamine diphosphate [cytoplasm] + 2 Hydroxide ion HO [mitochondrion] -> 2 Hydroxide ion HO [cytoplasm] + Thiamine diphosphate [mitochondrion] | several | - | - | -
Thiamine transport in via proton  antiport | H+ [cytoplasm] + Thiamin [extracellular] <-> Thiamin [cytoplasm] + H+ [extracellular] | several | - | - | -
Thiamine transport in via proton symport, mitochondrial | H+ [cytoplasm] + Thiamin [cytoplasm] -> H+ [mitochondrion] + Thiamin [mitochondrion] | several | - | - | -
Thymd transport | Thymidine C10H14N2O5 [extracellular] -> Thymidine C10H14N2O5 [cytoplasm] | several | - | - | -
Thymine reversible transport via facilated diffusion | Thymine C5H6N2O2 [extracellular] <-> Thymine C5H6N2O2 [cytoplasm] | several | - | - | -
Trimethyl-L-lysine transport (ER to cytosol) | N6,N6,N6-Trimethyl-L-lysine [endoplasmic_reticulum] -> N6,N6,N6-Trimethyl-L-lysine [cytoplasm] | several | - | - | -
Fatty acid intracellular transport | Timnodonyl coenzyme A [cytoplasm] <-> Timnodonyl coenzyme A [peroxisome] | several | - | - | -
Transport into the mitochondria (carnitine) | Timnodonyl carnitine [cytoplasm] -> Timnodonyl carnitine [mitochondrion] | several | - | - | -
Fatty acid transport via diffusion | Timnodonic acid C20:5, n-3 [extracellular] <-> Timnodonic acid C20:5, n-3 [cytoplasm] | several | - | - | -
Triiodothyronine sulfate transport (diffusion) | Triiodothyronine sulfate [cytoplasm] -> Triiodothyronine sulfate [extracellular] | several | - | - | -
L-tryptophan transport | trp-L [extracellular] <-> trp-L [cytoplasm] | several | - | - | -
L-tryptophan transport in via sodium symport | Sodium [extracellular] + trp-L [extracellular] -> Sodium [cytoplasm] + trp-L [cytoplasm] | several | - | - | -
Glucuronidated compound transport | ATP C10H12N5O13P3 [cytoplasm] + H2O [cytoplasm] + Testosterone 3-glucosiduronic acid [cytoplasm] -> ADP C10H12N5O10P2 [cytoplasm] + H+ [cytoplasm] + Phosphate [cytoplasm] + Testosterone 3-glucosiduronic acid [extracellular] | several | - | - | -
Glucuronidated compound transport | Testosterone 3-glucosiduronic acid [cytoplasm] <-> Testosterone 3-glucosiduronic acid [endoplasmic_reticulum] | several | - | - | -
Testosterone transport | Tststerone c [extracellular] <-> Tststerone c [cytoplasm] | several | - | - | -
Testosterone intracellular transport | Tststerone c [endoplasmic_reticulum] <-> Tststerone c [cytoplasm] | several | - | - | -
TTDCAt | Tetradecanoate (n-C14:0) [extracellular] -> Tetradecanoate (n-C14:0) [cytoplasm] | several | - | - | -
Fatty acid transport | Tetradecanoate (n-C14:0) [extracellular] <-> Tetradecanoate (n-C14:0) [cytoplasm] | several | - | - | -

Subsystem: Transport reactions